A drug

Properties
Formula: C19H20N6O
Exact mass: 348.1699
Mol weight: 348.40

Efficacy
Antiprotozoal

This drug is Imidocarb (INN).
KEGG drug D08069
Also called: Imizol [veterinary] (TN)

Comment
Carbamide derivative
Chemical structure group: DG01929

Cross-references
CAS: 27885-92-3
PubChem: 96024760
LigandBox: D08069
NIKKAJI: J20.350E
